syndetin
KEGG ortholog K23288
Symbol: VPS50

Diseases
Neurodevelopmental disorder with microcephaly (H02461)

Functional classification
KEGG Orthology (KO) > Brite Hierarchies > Protein families: genetic information processing > Membrane trafficking
Membrane trafficking > Protein recycling > Others > EARP complex

Genes in model organisms
Homo sapiens (human): VPS50
Mus musculus (house mouse): Vps50
Drosophila melanogaster (fruit fly): Vps50
Caenorhabditis elegans (nematode): vps-50
Arabidopsis thaliana (thale cress): AT2G27900
Rattus norvegicus (rat): Vps50
Danio rerio (zebrafish): vps50
Oryza sativa japonica (Japanese rice): 4349288

References
Matsumoto Y et al. CCDC132 is highly expressed in atopic dermatitis T cells. Mol Med Rep 3:83-7 (2010) doi:10.3892/mmr_00000222
